glutamate formimidoyltransferase (EC 2.1.2.5): catalytic mechanism

Tetrahydrofolate (THF)-dependent glutamate formiminotransferase is involved in the histidine utilisation pathway.
Reference protein: Formimidoyltransferase-cyclodeaminase, FTCD (P53603) of Sus scrofa (Pig)
Reaction: 5-formimidoyltetrahydrofolate(2-) (CHEBI:57456) + L-glutamate(1-) (CHEBI:29985) => (6S)-5,6,7,8-tetrahydrofolate(2-) (CHEBI:57453) + N-formimidoyl-L-glutamate(1-) (CHEBI:58928)

Mechanism proposal 1 (rating 3 of 3): The reaction catalyzed by the N-terminal domian of FTCD transfers the formimino group from formiminoglutamate to tetrahydrofolate and subsequently carries out a cyclodeamination to give N5,N10-methenyltetrahydrofolate. The precise mechanism for the reactions and the residues important for catalysis and substrate binding are not yet known. However, the N5 atom of the substrate, the nucleophile expected to attack the imino carbon of formiminoglutamate, is completely buried from the external surface of the protein. Such a buried environment will protect the labile N5-formiminotetrahydrofolate product of the formiminotransferase reaction from hydrolysis.
Step 1. 
References: The crystal structure of the formiminotransferase domain of formiminotransferase-cyclodeaminase: implications for substrate channeling in a bifunctional enzyme (PMID:10673422)

Catalytic residues:
- His82 (His82 in PDB 1qd1 chain A, CATH 3.30.990.10): proton shuttle (general acid/base)
